GLYCOSYLPHOSPHATIDYLINOSITOL (GPI)-ANCHOR BIOSYNTHESIS in Cricetulus griseus
Subsystem of iCHOv1, a genome-scale metabolic model of Cricetulus griseus. It holds 8 reactions and 5 genes.

reaction | equation | compartment | EC | gene rule | PMID
GPIMTer: GlcN-acylPI mannosyltransferase, endoplasmic reticulum | Dolichyl phosphate D mannose C21H38O9P + Glucosaminyl-acylphosphatidylinositol => Dolichol phosphate C15H27O4P + H+ + Mannosyl-glucosaminyl-acylphosphatidylinositiol (H2) | endoplasmic reticulum | - | Pigm and Pigx | -
H2MTer: H2 mannosyltransferase, endoplasmic reticulum | Dolichyl phosphate D mannose C21H38O9P + Mannosyl-glucosaminyl-acylphosphatidylinositiol (H2) => Dolichol phosphate C15H27O4P + H+ + Dimannosyl-glucosaminyl-acylphosphatidylinositol (H3) | endoplasmic reticulum | - | Pigv | -
H3MTer: H3 mannosyltransferase, endoplasmic reticulum | Dolichyl phosphate D mannose C21H38O9P + Dimannosyl-glucosaminyl-acylphosphatidylinositol (H3) => Dolichol phosphate C15H27O4P + H+ + Trimannosyl-glucosaminyl-acylphosphatidylinositol (H4) | endoplasmic reticulum | - | Pigb | -
H5MTer: H5 mannosyltransferase, endoplasmic reticulum | Dolichyl phosphate D mannose C21H38O9P + Phosphoethanolaminyl-mannosyl-glucosylaminyl-acylphosphatidylinositol (H5) => Dolichol phosphate C15H27O4P + H+ + (mannosyl),(phosphoethanolaminyl)-mannosyl-glucosylaminyl-acylphosphatidylinositol (B) | endoplasmic reticulum | - | Pigv | -
BMTer: B mannosyltransferase, endoplasmic reticulum | Dolichyl phosphate D mannose C21H38O9P + (mannosyl),(phosphoethanolaminyl)-mannosyl-glucosylaminyl-acylphosphatidylinositol (B) => Dolichol phosphate C15H27O4P + H+ + (dimannosyl),(phosphoethanolaminyl)-mannosyl-glucosylaminyl-acylphosphatidylinositol (H6) | endoplasmic reticulum | - | Pigb | -
H6MTer: H6 mannosyltransferase, endoplasmic reticulum | Dolichyl phosphate D mannose C21H38O9P + (dimannosyl),(phosphoethanolaminyl)-mannosyl-glucosylaminyl-acylphosphatidylinositol (H6) => Dolichol phosphate C15H27O4P + H+ + (trimannosyl),(phosphoethanolaminyl)-mannosyl-glucosaminyl-acylphosphatidylinositol (M4C) | endoplasmic reticulum | - | Pigz | -
H7MTer: H7 mannosyltransferase, endoplasmic reticulum | Dolichyl phosphate D mannose C21H38O9P + (phosphoethanolaminyl-dimannosyl),(phosphoethanolaminyl)-mannosyl-glucosaminyl-acylphosphatidylinositol (H7) => Dolichol phosphate C15H27O4P + H+ + ({[(mannosyl),(phosphoethanolaminyl)]-dimannosyl},{phosphoethanolaminyl})-mannosyl-glucosaminyl-acylphosphatidylinositol (M4B) | endoplasmic reticulum | - | Pigz | -
H8MTer: H8 mannosyltransferase, endoplasmic reticulum | Dolichyl phosphate D mannose C21H38O9P + {[PE-Man-],[PE-]Man},{PE-}Man-GlcN-acylPI => Dolichol phosphate C15H27O4P + H+ + Mannosyl-3-(phosphoethanolaminyl-mannosyl)-glucosaminyl-acylphosphatidylinositol (M4A) | endoplasmic reticulum | - | Pigz | -